Text mining of the figure suggests these Homo sapiens genes: RNF4, ZNRF3, CTNNB1, CDK14, APC, DAAM1, RHOA, FBXW7, JUN

Caption: Overview of canonical and non-canonical Wnt signaling. (a) In canonical Wnt signaling, absence of Wnt ligands (Wnt signaling inactive state, left) leads to phosphorylation of β-catenin by the destruction complex, which contains the scaffold protein Axin, APC and the kinases GSK3β and casein kinase (CK1α). In this state, β-catenin is phosphorylated by GSK3β, ubiquitinated by β-TrCP and targeted for proteasomal degradation. In the absence of nuclear β-catenin, a repressive complex containing TCF/LEF and transducing-like enhancer protein (TLE/Groucho) recruits HDACs to repress target genes. The canonical pathway is activated upon binding of secreted Wnt ligands (for example, Wnt3a and Wnt1) to Fzd receptors and LRP co-receptors (Wnt signaling active, right). LRP receptors are then phosphorylated by CK1α and GSK3β, which recruits Dishevelled (Dvl) proteins to the plasma membrane where they polymerize and are activated. The Dvl polymers inactivate the destruction complex, for example, by sequestration in multivesicular bodies. This results in stabilization and accumulation of β-catenin which then translocates into the nucleus. There, β-catenin forms an active complex with LEF (lymphoid enhancer factor) and TCF (T-cell factor) proteins by displacing TLE/Groucho complexes and recruitment of histone modifying co-activators such as CBP/p300, BRG1, BCL9 and Pygo (reviewed in Lien and Fuchs). This transcriptional switch leads to a change of multiple cellular processes., (b) Non-canonical Wnt signaling is defined by β-catenin-independent mechanisms of signal transduction. During Wnt/PCP signaling, Wnt ligands bind to the ROR-Frizzled receptor complex to recruit and activate Dvl. Dvl binds to the small GTPase Rho by de-inhibition of the cytoplasmic protein DAAM1 (Dvl associated activator of morphogenesis 1). The small GTPase Rac1 and Rho together trigger ROCK (Rho kinase) and JNK. This leads to rearrangements of the cytoskeleton and/or transcriptional responses via for example, ATF2 (activating transcription factor 2). Next to Dvl, Vangl, a key member of Wnt/PCP signaling is activated by phosphorylation in a Wnt5a-dependent manner. Wnt/Ca2+ signaling is initiated by G-protein triggered phospholipase C activity leading to intracellular calcium fluxes and downstream calcium dependent cytoskeletal and/or transcriptional responses.
Paper: Wnt signaling in cancer. T Zhan, et al. Oncogene. 2017 Mar;36(11):1461-1473. PMC5357762, F1
Pathway figure: Canonical and non-canonical Wnt signaling
